# Tequatrovirus DNA endonuclease
KEGG ortholog K27586

Functional classification:
- KEGG Orthology (KO) > Not Included in Pathway or Brite > Unclassified: genetic information processing > Viral proteins
